queuosine biosynthesis II (queuine salvage)

Organisms with evidence: Chlamydia trachomatis, Homo sapiens
Source: MetaCyc

Identifier: PWY-8105
Pathway class: Queuosine Biosynthesis and Salvage
Expected taxonomic range: Viridiplantae; Metazoa; Bacteria

Reactions in order:
1. a guanine34 in tRNA + queuine => a queuosine34 in tRNA + guanine (EC 2.4.2.64; QUEUOSINE-TRNA-RIBOSYLTRANSFERASE-RXN)
   enzyme: tRNA-guanosine34 queuine transglycosylase [Chlamydia trachomatis], encoded by tgt (CT_193)
   enzyme: tRNA-guanosine34 queuine transglycosylase [Homo sapiens], encoded by QTRT2 (Q9H974) + QTRT1 (Q9BXR0); cofactors: Zn2+; located in mitochondrial outer membrane, mitochondrion, cytoplasm

Genes (3): tgt, QTRT2, QTRT1
